# Imiprothrin (JAN)
KEGG drug D01889

[Properties]
  Formula: C17H22N2O4
  Exact mass: 318.1580
  Mol weight: 318.37

[Efficacy]
  Insecticide

[Targets]
  voltage-gated sodium channel

[Classification]
  Classification of Japanese OTC drugs > Agents for sanitation > 82 Pesticides
  Risk category of Japanese OTC drugs > Second-class OTC drugs > Not used for human > Insecticides

[Comment]
  Pyrethroid (pyrethrin derivative)

[Cross-references]
  CAS: 72963-72-5
  PubChem: 7848951
  LigandBox: D01889
